PKNOX1 (PBX/knotted 1 homeobox 1)
Homo sapiens, TRRUST v2

Content: regulatory links found by sentence-based text mining and checked by hand

Activated targets (2):
- PTPN6 (protein tyrosine phosphatase non-receptor type 6): PMID 20864515
- SYP (synaptophysin): PMID 20864515

Targets, direction not stated (2):
- MEIS1 (Meis homeobox 1): PMID 12732210
- PF4 (platelet factor 4): PMID 12732210
